brcc3 (ZFIN:ZDB-GENE-100215-1)
GO-CAM causal activity model. Organism: Danio rerio.

Annotated activities:
- brcc3 acts causally upstream of or within angiogenesis [PMID 21596366]